Pathway figure: The regulation of IgA class switching.
Paper: The regulation of IgA class switching. Andrea Cerutti. Nat Rev Immunol. ;8(6):421-434. PMC3062538, F5
Possible Homo sapiens genes, matched automatically to the figure's text: PIGR, TSLP, CD40, TGFBI, TGFB1

Caption: a | While capturing antigen, intestinal dendritic cells (DCs) are exposed to microbial Toll-like receptor (TLR) ligands and epithelial-cell-derived cytokines, including thymic stromal lymphopoietin (TSLP). These signals promote the generation of tiDCs, which are DCs that express tumour-necrosis factor and inducible nitric oxide synthase; these cells present antigen to CD4+ T cells in the perifollicular area of Peyer’s patches. In addition, tiDCs transfer antigen to follicular IgM+IgD+ naive B cells and induce them to upregulate the expression of TGFβ1 receptor (TGFβR) through nitric oxide (NO). During cognate interactions with CD4+ T cells, B cells undergo IgA class-switch recombination (CSR) in response to CD40 ligand (CD40L) and transforming growth factor-β1 (TGFβ1) from activated T cells. IgA expression requires interleukin-5 (IL-5), IL-6 and IL-10 from activated T cells, as well as B-cell-activating factor (BAFF) and a proliferation-inducing ligand (APRIL) from tiDCs. After being imprinted by retinoic acid (RA) from DCs, IgA+ effector B cells migrate to the lamina propria, where they differentiate into IgA-secreting plasma cells. This differentiation is enhanced by APRIL secreted by epithelial cells, DCs and tiDCs. b | After sensing microorganisms via TLRs, epithelial cells from intestinal villi release APRIL, thereby triggering direct IgA CSR in lamina-propria IgM+ B cells and sequential IgA2 CSR in lamina-propria IgA1+ B cells in a T-cell-independent manner. This pathway may also involve APRIL, BAFF and TGFβ1 from DCs and tiDCs exposed to microbial TLR ligands, NO and TSLP. Epithelial cells, DCs and tiDCs promote plasma-cell differentiation via APRIL, BAFF, IL-6 and IL-10. BCMA, B-cell maturation antigen; FAE, follicle-associated epithelium; M cell, microfold cell; pIgR, polymeric immunoglobulin receptor; SED, subepithelial dome; sIgA, secreted IgA; TACI, transmembrane activator and calcium-modulating cyclophilin-ligand interactor.
